Candidate Homo sapiens genes, from OCR of the figure and alias matching: KITLG, KIT, CTNNB1, CTNND1, CCND1, PDX1

Caption: (a) Mutating the c-Kit receptor at the Wv locus lead to a down-regulation of the PI3K/Akt pathway via reduced phosphorylation of Akt at Ser473, which resulted in enhanced active Gsk3β and increased inhibition of Pdx-1 and cyclin D1 expression. (b) Direct inhibition of active Gsk3β with 1-AKP preserved β-catenin protein level, along with maintained cyclin D1 and Pdx-1 expression that allowed improvement of β-cell proliferation and function and prevented the onset of diabetes in c-Kit Wv/+ mice. “+”: enhanced; “−”: reduced; “↓”: stimulation; “⊥” inhibition.
Paper: Inhibition of Gsk3β activity improves β-cell function in c-KitWv/+ male mice. Zhi-Chao Feng, et al. Lab Invest. 2012 Apr;92(4):543-555. PMC3940483, F8
Pathway figure: Inhibition of Gsk3B activity improves Beta-cell function in c-KitWv/+ male mice
